2 IPA imine <=> Chromopyrrolate
KEGG reaction R11120

## Equation
2 IPA imine <=> Chromopyrrolate

## Compounds
  IPA imine (C21124, C11H10N2O2)
  Chromopyrrolate (C21125, C22H15N3O4)

## Substrate-product pairs
  IPA imine / Chromopyrrolate (RC02568)

## Pathways
  Staurosporine biosynthesis (map00404)
  Metabolic pathways (map01100)
  Biosynthesis of secondary metabolites (map01110)

## Modules
  Staurosporine biosynthesis, tryptophan => staurosporine (M00805)

## Orthologs
  chromopyrrolic acid synthase (staD, K20076)

## Comment
  unclear reaction

## References
  Asamizu S et al. Direct formation of chromopyrrolic acid from indole-3-pyruvic acid by StaD, a novel hemoprotein in indolocarbazole biosynthesis. Tetrahedron Lett 47:473-475 (2006) doi:10.1016/j.tetlet.2005.11.061
